NME2 (Homo sapiens): relations recorded in Recon X
These relations were computed from reaction records, so a cited paper may support only one of the underlying steps.

NME2 catalyses a step that follows the step catalysed by A4GALT [PMID 9924799, 10747952, 10748143, 11896312]; AACS [PMID 7061426, 7150652, 8717435, 16906315]; ACAD8 [PMID 11768308]; ACAD9 [PMID 11768308]; ACADL [PMID 11768308]; ACADM [PMID 11768308]; ACADVL [PMID 11768308]; ACO1 [PMID 7061426, 7150652, 8717435, 16906315]; ACO2 [PMID 7061426, 7150652, 8717435, 16906315]; ACOT8 [PMID 179827, 9305892]; ACOX1 [PMID 11768308]; ACOX3 [PMID 11768308]; ACSL1 [PMID 1735445, 1988962, 2355017, 6361812, 7061426, 7150652 and 5 more]; ACSL3 [PMID 1735445, 1988962, 2355017, 6361812, 7061426, 7150652 and 5 more]; ACSL4 [PMID 1735445, 1988962, 2355017, 6361812, 7061426, 7150652 and 5 more]; ACSL5 [PMID 1735445, 1988962, 2355017, 6361812, 7061426, 7150652 and 5 more]; ACSS1 [PMID 7061426, 7150652, 8717435, 16906315]; ACSS2 [PMID 7061426, 7150652, 8717435, 16906315]; ACSS3 [PMID 7061426, 7150652, 8717435, 16906315]; ADH1A [PMID 1968061, 3511062, 4436331, 8460164]; ADH1B [PMID 1968061, 3511062, 4436331, 8460164]; ADH1C [PMID 1968061, 3511062, 4436331, 8460164]; ADH4 [PMID 1968061, 3511062, 4436331, 8460164]; ADH5 [PMID 1968061, 3511062, 4436331, 8460164]; ADH6 [PMID 1968061, 3511062, 4436331, 8460164].
NME2 catalyses a step that follows the step catalysed by ADH7 [PMID 1968061, 3511062, 4436331, 8460164]; AK1; AK5 [PMID 9434148, 9924799, 10215863]; AK7; ALDH1A3 [PMID 11078702]; ALDH3A1 [PMID 11078702]; ALDH3B1 [PMID 11078702]; ALDH3B2 [PMID 11078702]; ALDH5A1 [PMID 4276999, 11945275]; ALG5 [PMID 8280060, 9924799, 10359825]; AOX1 [PMID 131802, 1810251]; APRT [PMID 6014, 20958, 1296212, 3003500, 4383524, 4391087 and 12 more]; ASNS [PMID 1968061, 2564390, 2886907, 3511062]; ATP6V0A1 [PMID 9572882, 9916796, 9924799, 10224039, 10888887, 12628346 and 3 more]; ATP6V0A2 [PMID 10224039, 12628346]; ATP6V0A4 [PMID 10224039, 12628346]; ATP6V0B [PMID 9572882, 9916796, 9924799, 10224039, 10888887, 12628346 and 3 more]; ATP6V0C [PMID 9572882, 9916796, 9924799, 10224039, 10888887, 12628346 and 3 more]; ATP6V0D1 [PMID 9572882, 9916796, 9924799, 10224039, 10888887, 12628346 and 3 more]; ATP6V0D2 [PMID 10224039, 12628346]; ATP6V0E1 [PMID 9572882, 9916796, 9924799, 10224039, 10888887, 12628346 and 3 more]; ATP6V1A [PMID 9572882, 9916796, 9924799, 10224039, 10888887, 12628346 and 3 more]; ATP6V1B1 [PMID 10224039, 12628346]; ATP6V1B2 [PMID 9572882, 9916796, 9924799, 10224039, 10888887, 12628346 and 3 more]; ATP6V1C1 [PMID 9572882, 9916796, 9924799, 10224039, 10888887, 12628346 and 3 more].
NME2 catalyses a step that follows the step catalysed by ATP6V1C2 [PMID 10224039, 12628346]; ATP6V1D [PMID 9572882, 9916796, 9924799, 10224039, 10888887, 12628346 and 3 more]; ATP6V1E1 [PMID 9572882, 9916796, 9924799, 10224039, 10888887, 12628346 and 3 more]; ATP6V1E2 [PMID 10224039, 12628346]; ATP6V1F [PMID 9572882, 9916796, 9924799, 10224039, 10888887, 12628346 and 3 more]; ATP6V1G1 [PMID 9572882, 9916796, 9924799, 10224039, 10888887, 12628346 and 3 more]; ATP6V1G2 [PMID 10224039, 12628346]; ATP6V1G3 [PMID 10224039, 12628346]; ATP6V1H [PMID 9572882, 9916796, 9924799, 10224039, 10888887, 12628346 and 3 more]; BCAT1 [PMID 1968061, 3511062, 6933702, 9165094]; CAD [PMID 1968061, 3511062]; CFAP410 [PMID 1735445, 1988962, 2355017, 6361812, 7892212]; CMPK1 [PMID 3026468, 7050910, 9924799, 10462544, 11912132]; CRAT [PMID 1735445, 1988962, 2355017, 3759988, 6361812, 7892212 and 1 more]; CTPS1; CTPS2 [PMID 1968061, 3511062]; CYB5D1 [PMID 1296212, 3003500, 4762917, 4797019, 4822504, 5059882 and 4 more]; DCK [PMID 1406603, 9342341, 9924799, 10387103, 12535661]; DPM2 [PMID 7680492, 8193350, 8407896, 8806613, 9325057, 9463366 and 5 more]; DTYMK [PMID 8024690, 8967971, 9924799, 10585400]; ELOVL1 [PMID 1735445, 1988962, 2355017, 6361812, 7892212, 10970790]; ENO2 [PMID 5939, 6626557, 8967971, 10585400]; ENO3 [PMID 5939, 6626557, 8967971, 10585400]; ENTPD1 [PMID 31912, 237878, 1968061, 3511062, 4380255, 8981046 and 3 more]; ENTPD2 [PMID 31912, 237878, 1968061, 3511062, 4380255, 8981046 and 3 more].
NME2 catalyses a step that follows the step catalysed by ENTPD3 [PMID 31912, 237878, 1968061, 3511062, 4380255, 8981046 and 3 more]; ENTPD8 [PMID 31912, 237878, 1968061, 3511062, 4380255, 8981046 and 3 more]; ESD [PMID 1968061, 3511062, 4436331, 8460164]; FTCD [PMID 1968061, 3511062, 12815595]; GFPT1 [PMID 1460020, 1968061, 3511062, 10198162, 11842094]; GFPT2 [PMID 1460020, 1968061, 3511062, 10198162, 11842094]; GLUL [PMID 1296212, 3003500, 4762917, 4797019, 4822504, 5059882 and 1 more]; GMPS [PMID 1968061, 3511062]; GNE [PMID 9924799, 10330343, 10431835]; GOT1 [PMID 1968061, 2225456, 3346220, 3511062, 6930651, 7113743 and 2 more]; GPT [PMID 1296212, 1968061, 3003500, 3511062, 4762917, 4797019 and 6 more]; GPT2 [PMID 1296212, 1968061, 3003500, 3511062, 4762917, 4797019 and 6 more]; GPX2 [PMID 1968061, 3511062, 15802613, 17015272, 17015273]; GPX4 [PMID 1968061, 3511062, 15802613, 17015272, 17015273]; GSR [PMID 1968061, 3511062, 10708558]; GSS [PMID 1968061, 3511062]; GUK1 [PMID 197968, 211390, 8663313, 9924799, 17277075, 20216118]; GYG1 [PMID 8602861, 9857012, 15238248]; GYG2 [PMID 8602861, 9857012, 15238248]; GYS1 [PMID 8602861, 9857012, 15238248]; GYS2 [PMID 8602861, 9857012, 15238248]; HACD1 [PMID 1296212, 1968061, 3003500, 3511062, 4762917, 4797019 and 8 more]; HACD2 [PMID 1296212, 1968061, 3003500, 3511062, 4762917, 4797019 and 8 more]; HAGH [PMID 1968061, 3511062, 8550579, 15117945]; HAS2 [PMID 8651928, 8798477, 8798544, 9083017, 9924799, 12512858].
NME2 catalyses a step that follows the step catalysed by HAS3 [PMID 8651928, 8798477, 8798544, 9083017, 9924799, 12512858]; HIBCH [PMID 1968061, 3511062]; HMGCR [PMID 1735445, 1988962, 2355017, 2991281, 6361812, 7892212 and 2 more]; HPRT1 [PMID 6014, 20958, 1296212, 3003500, 4383524, 4391087 and 12 more]; IDH1 [PMID 1735445, 1988962, 2355017, 6361812, 7892212]; IDH2 [PMID 1735445, 1988962, 2355017, 6361812, 7892212]; ITPA [PMID 10727395]; KIAA0319 [PMID 4276999, 11945275]; KYAT1 [PMID 1968061, 3511062, 8908429, 10559215, 10756023, 13357462 and 1 more]; LDHA [PMID 1296212, 2440048, 3003500, 4762917, 4797019, 4822504 and 6 more]; LDHAL6A [PMID 1296212, 2440048, 3003500, 4762917, 4797019, 4822504 and 6 more]; LDHAL6B [PMID 1296212, 2440048, 3003500, 4762917, 4797019, 4822504 and 6 more]; LDHB [PMID 1296212, 2440048, 3003500, 4762917, 4797019, 4822504 and 6 more]; LDHD [PMID 1296212, 3003500, 4762917, 4797019, 4822504, 5059882 and 5 more]; LGSN [PMID 1296212, 3003500, 4762917, 4797019, 4822504, 5059882 and 1 more]; MARK1 [PMID 1735445, 1988962, 2355017, 6361812, 7892212]; ME1 [PMID 1296212, 1993674, 3003500, 4762917, 4797019, 4822504 and 4 more]; MECR [PMID 1968061, 3511062, 9639574, 15845418, 16600197]; MPST [PMID 1296212, 3003500, 4762917, 4797019, 4822504, 4828222 and 4 more]; NADK; NADSYN1 [PMID 1968061, 3511062]; NME1 [PMID 3026468, 7050910, 8967971, 10585400]; NME1-NME2 [PMID 8967971, 10585400]; NME3 [PMID 8967971, 10585400]; NME4 [PMID 8967971, 10585400].
NME2 catalyses a step that follows the step catalysed by NME5 [PMID 8967971, 10585400]; NME6 [PMID 8967971, 10585400]; NME7 [PMID 8967971, 10585400]; NUDT2 [PMID 7767787, 9479504]; OPLAH [PMID 1968061, 3511062, 9751079]; OTC [PMID 7061426, 7150652, 8717435, 16906315]; PCK1 [PMID 8325643, 8967971, 10585400, 17211624, 17888579, 17888580]; PECR [PMID 1968061, 3511062, 9639574, 15845418, 16600197]; PFKL [PMID 1735445, 1988962, 2355017, 6361812, 7892212]; PFKM [PMID 1735445, 1988962, 2355017, 6361812, 7892212]; PFKP [PMID 1735445, 1988962, 2355017, 6361812, 7892212]; PIGA [PMID 7680492, 8193350, 8407896, 8806613, 9325057, 9463366 and 6 more]; PIGC [PMID 7680492, 8193350, 8407896, 8806613, 9325057, 9463366 and 6 more]; PIGH [PMID 7680492, 8193350, 8407896, 8806613, 9325057, 9463366 and 6 more]; PIGP [PMID 7680492, 8193350, 8407896, 8806613, 9325057, 9463366 and 6 more]; PIGQ [PMID 7680492, 8193350, 8407896, 8806613, 9325057, 9463366 and 6 more]; PKLR [PMID 3126495, 8967971, 9924799, 10585400]; PKM [PMID 1854723, 8967971, 9924799, 10585400]; PPAT [PMID 1968061, 3511062, 8106516, 8380692, 9108165]; PPCDC [PMID 438652, 1735445, 1988962, 2355017, 6173037, 6361812 and 4 more]; QPRT [PMID 422125, 1577759, 4288894, 4803836, 9689047]; RRM1 [PMID 9924799, 14729598, 16376858]; RRM2 [PMID 9924799, 14729598, 16376858]; RRM2B [PMID 6997299, 7050910, 8483833, 9924799]; SGPL1 [PMID 1459, 8132483, 14598172, 18406340].
NME2 catalyses a step that follows the step catalysed by SI [PMID 11945275]; SLC15A2 [PMID 1968061, 3511062, 12905028]; SLC16A3 [PMID 1296212, 3003500, 4762917, 4797019, 4822504, 5059882 and 13 more]; SLC16A7 [PMID 1296212, 3003500, 4762917, 4797019, 4822504, 5059882 and 14 more]; SLC1A1 [PMID 1968061, 3511062, 14530974]; SLC1A2 [PMID 1968061, 3511062, 14530974]; SLC1A4 [PMID 1968061, 3511062, 11824937, 14502423]; SLC1A5 [PMID 1296212, 3003500, 4762917, 4797019, 4822504, 5059882 and 2 more]; SLC1A6 [PMID 1968061, 3511062, 14530974]; SLC1A7 [PMID 1968061, 3511062, 14530974]; SLC25A12 [PMID 1968061, 3511062, 14598172]; SLC25A13 [PMID 1968061, 3511062, 14598172]; SLC25A18 [PMID 1968061, 3511062, 14598172]; SLC25A19 [PMID 1296212, 3003500, 4762917, 4797019, 4822504, 5059882 and 9 more]; SLC25A20 [PMID 1968061, 3511062, 10823827]; SLC25A22 [PMID 1968061, 3511062, 14598172]; SLC25A4 [PMID 14598172]; SLC27A2 [PMID 1735445, 1988962, 2355017, 6361812, 7061426, 7150652 and 5 more]; SLC27A5 [PMID 1735445, 1988962, 2355017, 6361812, 6639941, 7892212]; SLC38A1 [PMID 1296212, 3003500, 4762917, 4797019, 4822504, 5059882 and 7 more]; SLC38A2 [PMID 1296212, 3003500, 4762917, 4797019, 4822504, 5059882 and 7 more]; SLC38A3 [PMID 1296212, 3003500, 4762917, 4797019, 4822504, 5059882 and 3 more]; SLC38A4 [PMID 1296212, 3003500, 4762917, 4797019, 4822504, 5059882 and 7 more]; SLC38A5 [PMID 1296212, 3003500, 4762917, 4797019, 4822504, 5059882 and 3 more]; SLC3A2 [PMID 1296212, 3003500, 4762917, 4797019, 4822504, 5059882 and 6 more].
NME2 catalyses a step that follows the step catalysed by SLC6A14 [PMID 1296212, 3003500, 4762917, 4797019, 4822504, 5059882 and 8 more]; SLC7A10 [PMID 1296212, 3003500, 4762917, 4797019, 4822504, 5059882 and 4 more]; SLC7A5 [PMID 1296212, 3003500, 4762917, 4797019, 4822504, 5059882 and 3 more]; SLC7A6 [PMID 1296212, 3003500, 4762917, 4797019, 4822504, 5059882 and 8 more]; SLC7A7 [PMID 1296212, 3003500, 4762917, 4797019, 4822504, 5059882 and 3 more]; SLC7A9 [PMID 1296212, 1968061, 3003500, 3511062, 4762917, 4797019 and 9 more]; SOAT1 [PMID 1735445, 1988962, 2355017, 6361812, 7892212, 8407899 and 1 more]; TCIRG1 [PMID 10224039, 12628346]; TMEM54 [PMID 1296212, 3003500, 4762917, 4797019, 4822504, 5059882 and 3 more]; UCK1 [PMID 1527001, 7864626, 8509416, 10449533, 11108725, 17180682]; UCK2 [PMID 1527001, 7864626, 8509416, 10449533, 11108725, 17180682]; UEVLD [PMID 1296212, 2440048, 3003500, 4762917, 4797019, 4822504 and 6 more]; UGP2 [PMID 9119383]; UGT1A1 [PMID 1339448, 2229315, 2627761, 3090812, 3988241, 7263841 and 11 more].
NME2 catalyses a step that precedes the step catalysed by AACS [PMID 7061426, 7150652, 8717435, 16906315]; ACAA1 [PMID 1735445, 1988962, 2355017, 6361812, 7892212, 8584017]; ACAA2 [PMID 1735445, 1988962, 2355017, 6361812, 7892212, 8584017]; ACAD8 [PMID 11768308]; ACAD9 [PMID 11768308]; ACADL [PMID 11768308]; ACADM [PMID 11768308]; ACADVL [PMID 11768308]; ACAT1 [PMID 1735445, 1988962, 2355017, 6361812, 7892212, 8584017]; ACAT2 [PMID 1735445, 1988962, 2355017, 6361812, 7892212, 8584017]; ACO1 [PMID 7061426, 7150652, 8717435, 16906315]; ACO2 [PMID 7061426, 7150652, 8717435, 16906315]; ACOT8 [PMID 179827, 9305892]; ACOX1 [PMID 11768308]; ACOX3 [PMID 11768308]; ACSL1 [PMID 1735445, 1988962, 2355017, 6361812, 7061426, 7150652 and 5 more]; ACSL3 [PMID 1735445, 1988962, 2355017, 6361812, 7061426, 7150652 and 5 more]; ACSL4 [PMID 1735445, 1988962, 2355017, 6361812, 7061426, 7150652 and 5 more]; ACSL5 [PMID 1735445, 1988962, 2355017, 6361812, 7061426, 7150652 and 6 more]; ACSS1 [PMID 7061426, 7150652, 8717435, 16906315]; ACSS2 [PMID 7061426, 7150652, 8717435, 16906315]; ACSS3 [PMID 7061426, 7150652, 8717435, 16906315]; ADCY1 [PMID 1427768, 7860067, 7959689, 8076676, 10481931, 11299302 and 7 more]; ADCY10 [PMID 1427768, 7860067, 7959689, 8076676, 10481931, 11299302 and 7 more]; ADCY3 [PMID 1427768, 7860067, 7959689, 8076676, 10481931, 11299302 and 7 more].
NME2 catalyses a step that precedes the step catalysed by ADCY4 [PMID 1427768, 7860067, 7959689, 8076676, 10481931, 11299302 and 7 more]; ADCY5 [PMID 1427768, 7860067, 7959689, 8076676, 10481931, 11299302 and 7 more]; ADCY6 [PMID 1427768, 7860067, 7959689, 8076676, 10481931, 11299302 and 7 more]; ADCY7 [PMID 1427768, 7860067, 7959689, 8076676, 10481931, 11299302 and 7 more]; ADCY9 [PMID 1427768, 7860067, 7959689, 8076676, 10481931, 11299302 and 7 more]; ADH1A [PMID 1968061, 3511062, 4436331, 8460164]; ADH1B [PMID 1968061, 3511062, 4436331, 8460164]; ADH1C [PMID 1968061, 3511062, 4436331, 8460164]; ADH4 [PMID 1968061, 3511062, 4436331, 8460164]; ADH5 [PMID 1968061, 3511062, 4436331, 8460164]; ADH6 [PMID 1968061, 3511062, 4436331, 8460164]; ADH7 [PMID 1968061, 3511062, 4436331, 8460164]; AK1; AK5 [PMID 9434148, 10215863]; AK7; ALDH1A3 [PMID 11078702]; ALDH3A1 [PMID 11078702]; ALDH3B1 [PMID 11078702]; ALDH3B2 [PMID 11078702]; ALDH5A1 [PMID 4276999, 11945275]; ANPEP [PMID 1968061, 3511062, 12675513]; AOX1 [PMID 131802, 1810251]; APRT [PMID 6014, 20958, 4383524, 4391087, 7107625, 7107626 and 5 more]; ATP6V0A1 [PMID 9572882, 9916796, 9924799, 10224039, 10888887, 12628346 and 3 more]; ATP6V0A2 [PMID 10224039, 12628346].
NME2 catalyses a step that precedes the step catalysed by ATP6V0A4 [PMID 10224039, 12628346]; ATP6V0B [PMID 9572882, 9916796, 9924799, 10224039, 10888887, 12628346 and 3 more]; ATP6V0C [PMID 9572882, 9916796, 9924799, 10224039, 10888887, 12628346 and 3 more]; ATP6V0D1 [PMID 9572882, 9916796, 9924799, 10224039, 10888887, 12628346 and 3 more]; ATP6V0D2 [PMID 10224039, 12628346]; ATP6V0E1 [PMID 9572882, 9916796, 9924799, 10224039, 10888887, 12628346 and 3 more]; ATP6V1A [PMID 9572882, 9916796, 9924799, 10224039, 10888887, 12628346 and 3 more]; ATP6V1B1 [PMID 10224039, 12628346]; ATP6V1B2 [PMID 9572882, 9916796, 9924799, 10224039, 10888887, 12628346 and 3 more]; ATP6V1C1 [PMID 9572882, 9916796, 9924799, 10224039, 10888887, 12628346 and 3 more]; ATP6V1C2 [PMID 10224039, 12628346]; ATP6V1D [PMID 9572882, 9916796, 9924799, 10224039, 10888887, 12628346 and 3 more]; ATP6V1E1 [PMID 9572882, 9916796, 9924799, 10224039, 10888887, 12628346 and 3 more]; ATP6V1E2 [PMID 10224039, 12628346]; ATP6V1F [PMID 9572882, 9916796, 9924799, 10224039, 10888887, 12628346 and 3 more]; ATP6V1G1 [PMID 9572882, 9916796, 9924799, 10224039, 10888887, 12628346 and 3 more]; ATP6V1G2 [PMID 10224039, 12628346]; ATP6V1G3 [PMID 10224039, 12628346]; ATP6V1H [PMID 9572882, 9916796, 9924799, 10224039, 10888887, 12628346 and 3 more]; BCAT1 [PMID 1968061, 3511062, 6933702, 9165094]; CAD [PMID 6469715, 8967971, 10347152, 10585400]; CDS1 [PMID 9115637, 9924799]; CFAP410 [PMID 1735445, 1988962, 2355017, 6361812, 7892212]; CMAS [PMID 7050910, 9689047, 9924799]; CMPK1 [PMID 3026468, 7050910, 10462544, 11912132].
NME2 catalyses a step that precedes the step catalysed by CNDP1 [PMID 1296212, 3003500, 4762917, 4797019, 4822504, 4919261 and 5 more]; CNDP2 [PMID 1296212, 3003500, 4762917, 4797019, 4822504, 4919261 and 5 more]; CRAT [PMID 1735445, 1988962, 2355017, 3759988, 6361812, 7892212 and 1 more]; CTPS1 [PMID 9924799, 16179339]; CTPS2 [PMID 9924799, 10899599, 16179339]; DCK [PMID 1406603, 9342341, 9924799, 10387103, 12535661]; DTYMK [PMID 8967971, 10585400]; DUT [PMID 7050910, 8631816, 9070952, 9924799, 12799180]; ELOVL1 [PMID 1735445, 1988962, 2355017, 6361812, 7892212, 10970790]; ENO2 [PMID 5939, 6626557, 8967971, 10585400]; ENO3 [PMID 5939, 6626557, 8967971, 10585400]; ENTPD1 [PMID 31912, 237878, 1968061, 3511062, 4380255, 8529670 and 6 more]; ENTPD2 [PMID 31912, 237878, 1968061, 3511062, 4380255, 8981046 and 5 more]; ENTPD3 [PMID 31912, 237878, 1968061, 3511062, 4380255, 8981046 and 4 more]; ENTPD8 [PMID 31912, 237878, 1968061, 3511062, 4380255, 8981046 and 4 more]; ESD [PMID 1968061, 3511062, 4436331, 8460164]; FDFT1 [PMID 1318747, 1527001, 7864626, 8509416, 11108725, 17180682]; FPGS [PMID 1968061, 3511062, 10777604]; GAD1 [PMID 1924293, 1968061, 3511062, 8088791]; GAD2 [PMID 1924293, 1968061, 3511062, 8088791]; GCLC [PMID 1968061, 3511062]; GCLM [PMID 1968061, 3511062]; GGT1 [PMID 1296212, 1968061, 3003500, 3511062, 4762917, 4797019 and 4 more]; GLO1 [PMID 1968061, 3511062, 7684374, 8449929]; GLUL [PMID 1968061, 3511062].
NME2 catalyses a step that precedes the step catalysed by GNE [PMID 4310599, 11278832]; GOT1 [PMID 1968061, 2225456, 3346220, 3511062, 6930651, 7113743 and 1 more]; GPT [PMID 1296212, 1968061, 3003500, 3511062, 4762917, 4797019 and 6 more]; GPT2 [PMID 1296212, 1968061, 3003500, 3511062, 4762917, 4797019 and 6 more]; GPX2 [PMID 1968061, 3511062, 15802613, 17015272, 17015273]; GPX4 [PMID 1968061, 3511062, 15802613, 17015272, 17015273]; GUCY1A1 [PMID 1352257, 7601467, 7761400, 7777544, 7954658, 8838319 and 9 more]; GUCY1A2 [PMID 1352257, 7601467, 7761400, 7777544, 7954658, 8838319 and 9 more]; GUCY1B1 [PMID 1352257, 7601467, 7761400, 7777544, 7954658, 8838319 and 9 more]; GUCY1B2 [PMID 1352257, 7601467, 7761400, 7777544, 7954658, 8838319 and 9 more]; GUCY2C [PMID 1352257, 7601467, 7761400, 7777544, 7954658, 8838319 and 9 more]; GUCY2D [PMID 1352257, 7601467, 7761400, 7777544, 7954658, 8838319 and 9 more]; GUCY2F [PMID 1352257, 7601467, 7761400, 7777544, 7954658, 8838319 and 9 more]; GUK1; HADHB [PMID 1735445, 1988962, 2355017, 6361812, 7892212, 8584017]; HIBCH [PMID 1968061, 3511062]; HMGCR [PMID 9923963, 11306702]; HPRT1 [PMID 6014, 20958, 4383524, 4391087, 7107625, 7107626 and 5 more]; IDH1 [PMID 319948, 894284, 1296212, 1735445, 1988962, 2355017 and 11 more]; IDH2 [PMID 319948, 894284, 1296212, 1735445, 1988962, 2355017 and 11 more]; ITPA [PMID 7050910, 8626464, 9924799, 10727395, 11278832, 12606760 and 3 more]; KIAA0319 [PMID 4276999, 11945275]; KYAT1 [PMID 1968061, 3511062, 8908429, 10559215, 10756023]; LAP3 [PMID 1968061, 3511062, 12675513]; LDHA [PMID 2440048, 8967971, 10585400, 11377399, 15240094].
NME2 catalyses a step that precedes the step catalysed by LDHAL6A [PMID 2440048, 8967971, 10585400, 11377399, 15240094]; LDHAL6B [PMID 2440048, 8967971, 10585400, 11377399, 15240094]; LDHB [PMID 2440048, 8967971, 10585400, 11377399, 15240094]; LDHD [PMID 8967971, 10585400, 11955284, 12127981]; LGSN [PMID 1968061, 3511062]; MARK1 [PMID 1735445, 1988962, 2355017, 6361812, 7892212]; MECR [PMID 1968061, 3511062, 9639574, 15845418, 16600197]; MYO5B [PMID 1735445, 1988962, 2355017, 6361812, 7892212, 8584017]; NADK; NANS [PMID 8967971, 10585400, 10749855]; NME1 [PMID 3026468, 7050910, 8967971, 10585400]; NME1-NME2 [PMID 8967971, 10585400]; NME3 [PMID 8967971, 10585400]; NME4 [PMID 8967971, 10585400]; NME5 [PMID 8967971, 10585400]; NME6 [PMID 8967971, 10585400]; NME7 [PMID 8967971, 10585400]; NPR1 [PMID 1352257, 7601467, 7761400, 7777544, 7954658, 8838319 and 9 more]; OTC [PMID 7061426, 7150652, 8717435, 16906315]; PCYT1A [PMID 7918629, 9924799]; PCYT1B [PMID 9924799]; PCYT2 [PMID 9083101, 9924799]; PECR [PMID 1968061, 3511062, 9639574, 15845418, 16600197]; PFKL [PMID 1735445, 1988962, 2355017, 6361812, 7892212]; PFKM [PMID 1735445, 1988962, 2355017, 6361812, 7892212].
NME2 catalyses a step that precedes the step catalysed by PFKP [PMID 1735445, 1988962, 2355017, 6361812, 7892212]; PKLR [PMID 3126495, 8967971, 9924799, 10585400]; PKM [PMID 1854723, 8967971, 9924799, 10585400]; PLPBP [PMID 1296212, 3003500, 4762917, 4797019, 4822504, 5059882 and 1 more]; PPCDC [PMID 438652, 1735445, 1988962, 2355017, 6173037, 6361812 and 4 more]; PSAT1 [PMID 1968061, 3511062, 12633500]; QPRT [PMID 422125, 1577759, 4288894, 4803836, 9689047]; RPL36A [PMID 11923312, 12906824, 15893380]; RRM1 [PMID 9924799, 14729598, 16376858]; RRM2 [PMID 9924799, 14729598, 16376858]; RRM2B [PMID 6997299, 7050910, 8483833, 9924799]; SGPL1 [PMID 1459, 8132483, 14598172, 18406340]; SI [PMID 11945275]; SLC16A3 [PMID 7835905, 8476015, 8967971, 9425115, 9508842, 9649795 and 6 more]; SLC16A7 [PMID 7835905, 8476015, 8967971, 9425115, 9508842, 9649795 and 7 more]; SLC17A6 [PMID 1968061, 3511062, 11432869, 12811560, 15383652]; SLC17A7 [PMID 1968061, 3511062, 11432869, 12811560, 15383652]; SLC17A8 [PMID 1968061, 3511062, 11432869, 12811560, 15383652]; SLC1A4 [PMID 1296212, 3003500, 4762917, 4797019, 4822504, 5059882 and 2 more]; SLC1A5 [PMID 1296212, 3003500, 4762917, 4797019, 4822504, 5059882 and 2 more]; SLC25A12 [PMID 1968061, 3511062, 14598172]; SLC25A13 [PMID 1968061, 3511062, 14598172]; SLC25A18 [PMID 1968061, 3511062, 14598172]; SLC25A19 [PMID 8967971, 10585400, 11226231]; SLC25A22 [PMID 1968061, 3511062, 14598172].
NME2 catalyses a step that precedes the step catalysed by SLC25A4 [PMID 14598172]; SLC27A2 [PMID 1735445, 1988962, 2355017, 6361812, 7061426, 7150652 and 5 more]; SLC27A5 [PMID 1735445, 1988962, 2355017, 6361812, 6639941, 7892212]; SLC36A1 [PMID 1296212, 3003500, 4762917, 4797019, 4822504, 5059882 and 3 more]; SLC38A3 [PMID 1296212, 3003500, 4762917, 4797019, 4822504, 5059882 and 3 more]; SLC38A5 [PMID 1296212, 3003500, 4762917, 4797019, 4822504, 5059882 and 3 more]; SLC3A1 [PMID 1296212, 3003500, 4762917, 4797019, 4822504, 5059882 and 5 more]; SLC3A2 [PMID 1296212, 1968061, 3003500, 3511062, 4762917, 4797019 and 6 more]; SLC7A10 [PMID 1296212, 3003500, 4762917, 4797019, 4822504, 5059882 and 4 more]; SLC7A11 [PMID 1968061, 3511062, 14770310]; SLC7A5 [PMID 1296212, 3003500, 4762917, 4797019, 4822504, 5059882 and 3 more]; SLC7A6 [PMID 1296212, 3003500, 4762917, 4797019, 4822504, 5059882 and 6 more]; SLC7A9 [PMID 1296212, 1968061, 3003500, 3511062, 4762917, 4797019 and 13 more]; TCIRG1 [PMID 10224039, 12628346]; TMEM54 [PMID 8967971, 10585400]; UAP1 [PMID 8025165, 9603950, 9924799]; UAP1L1 [PMID 9603950]; UCK1 [PMID 1527001, 7864626, 8509416, 10449533, 11108725, 17180682]; UCK2 [PMID 1527001, 7864626, 8509416, 10449533, 11108725, 17180682]; UEVLD [PMID 2440048, 8967971, 10585400, 11377399, 15240094]; UGP2 [PMID 8631325, 9119383, 9924799].
NME2 controls consumption of (R)-carnitine [PMID 1735445, 1988962, 2355017, 6361812, 7892212]; 2'-deoxyinosine-5'-diphosphate [PMID 7050910]; 2-trans,6-trans-farnesyl diphosphate(3-) [PMID 1527001, 7864626, 8509416, 11108725, 17180682]; ADP [PMID 15242782]; ATP(4-) [PMID 9924799, 15242782]; CDP(3-) [PMID 1851158, 7050910, 9488696, 9924799, 11277919, 12972261 and 1 more]; CTP(4-) [PMID 7050910]; GDP(3-) [PMID 9924799, 15242782]; GTP(4-) [PMID 15242782]; IDP(3-); ITP(3-); L-cysteinylglycine [PMID 1968061, 3511062]; L-glutamate(1-) [PMID 1968061, 3511062]; L-glutamine [PMID 1296212, 3003500, 4762917, 4797019, 4822504, 5059882 and 1 more]; UDP(3-) [PMID 1851158, 9488696, 9924799, 11277919, 12972261, 13211603]; UTP(4-); arachidonoyl-CoA(4-) [PMID 1735445, 1988962, 2355017, 6361812, 7892212]; coenzyme A(4-) [PMID 1735445, 1988962, 2355017, 6361812, 7892212]; dADP(3-) [PMID 1851158, 3026468, 7050910, 9488696, 9924799, 11277919 and 2 more]; dATP(4-) [PMID 3026468, 7050910]; dCDP(3-) [PMID 1851158, 7050910, 9488696, 9924799, 11277919, 12972261 and 1 more]; dCTP [PMID 7050910]; dGDP(3-) [PMID 1851158, 7050910, 9488696, 9924799, 11277919, 12972261 and 1 more]; dGTP [PMID 7050910]; dITP(4-) [PMID 7050910].
NME2 controls consumption of dTDP(3-) [PMID 1851158, 3026468, 7050910, 8967971, 9488696, 9924799 and 4 more]; dTTP(4-) [PMID 3026468, 7050910, 8967971, 10585400]; dUDP(3-) [PMID 1851158, 7050910, 9488696, 9924799, 11277919, 12972261 and 1 more]; dUTP [PMID 7050910]; glutathionate(1-) [PMID 1968061, 3511062]; phosphoenolpyruvate [PMID 8967971, 10585400]; presqualene diphosphate(3-) [PMID 1527001, 7864626, 8509416, 11108725, 17180682]; pyruvate [PMID 1296212, 3003500, 4762917, 4797019, 4822504, 5059882 and 3 more].
NME2 controls production of (R)-carnitine [PMID 1735445, 1988962, 2355017, 6361812, 7892212]; 2'-deoxyinosine-5'-diphosphate [PMID 7050910]; 2-oxoglutaramate [PMID 1296212, 3003500, 4762917, 4797019, 4822504, 5059882 and 1 more]; 2-trans,6-trans-farnesyl diphosphate(3-) [PMID 1527001, 7864626, 8509416, 11108725, 17180682]; ADP [PMID 15242782]; ATP(4-) [PMID 15242782]; CDP(3-) [PMID 7050910]; CTP(4-) [PMID 1851158, 7050910, 9488696, 9924799, 11277919, 12972261 and 1 more]; GDP(3-) [PMID 15242782]; GTP(4-) [PMID 9924799, 15242782]; IDP(3-); ITP(3-); L-alanine [PMID 1296212, 3003500, 4762917, 4797019, 4822504, 5059882 and 1 more]; L-cysteinylglycine [PMID 1968061, 3511062]; L-glutamate(1-) [PMID 1968061, 3511062]; UDP(3-); UTP(4-) [PMID 1851158, 9488696, 9924799, 11277919, 12972261, 13211603]; arachidonoyl-CoA(4-) [PMID 1735445, 1988962, 2355017, 6361812, 7892212]; coenzyme A(4-) [PMID 1735445, 1988962, 2355017, 6361812, 7892212]; dADP(3-) [PMID 3026468, 7050910]; dATP(4-) [PMID 1851158, 3026468, 7050910, 9488696, 9924799, 11277919 and 2 more]; dCDP(3-) [PMID 7050910]; dCTP [PMID 7050910]; dGDP(3-) [PMID 7050910]; dGTP [PMID 7050910].
NME2 controls production of dITP(4-) [PMID 7050910]; dTDP(3-) [PMID 3026468, 7050910, 8967971, 10585400]; dTTP(4-) [PMID 1851158, 3026468, 7050910, 8967971, 9488696, 9924799 and 4 more]; dUDP(3-) [PMID 7050910]; dUTP [PMID 7050910]; glutathionate(1-) [PMID 1968061, 3511062]; phosphoenolpyruvate [PMID 8967971, 10585400]; presqualene diphosphate(3-) [PMID 1527001, 7864626, 8509416, 11108725, 17180682]; pyruvate [PMID 8967971, 10585400].
NME2 is in a complex with NME1.